A compound

Properties
- Formula: C7H4NO3S. Na
- Exact mass: 204.9810
- Mol weight: 205.17

Pathways
- Taste transduction (map04742)
- Carbohydrate digestion and absorption (map04973)

The compound described above: Saccharin sodium anhydrous
KEGG compound C12284

Comment
- Same as: D08500

Cross-references
- CAS: 128-44-9
- PubChem: 14428
- ChEBI: 32112
- J-GLOBAL: J5.174H
